iUMN146_1321: tRNA Charging
Organism: Escherichia coli UM146
22 reactions and 23 genes.

- L-Alanine + ATP + TRNA(Ala) -> L-Alanyl-tRNA(Ala) + AMP + Diphosphate in the cytosol. Alanyl-tRNA synthetase (EC 6.1.1.7), encoded by alaS.
- L-Arginine + ATP + TRNA(Arg) -> AMP + L-Arginyl-tRNA(Arg) + Diphosphate in the cytosol. Arginyl-tRNA synthetase (EC 6.1.1.19), encoded by argS.
- L-Aspartate + ATP + TRNA(Asp) -> AMP + L-Aspartyl-tRNA(Asp) + Diphosphate in the cytosol. Aspartyl-tRNA synthetase (EC 6.1.1.12, 6.1.1.23), encoded by aspS.
- L-Asparagine + ATP + TRNA Asn -> AMP + L-Asparaginyl-tRNA(Asn) + Diphosphate in the cytosol. Asparaginyl-tRNA synthetase (EC 6.1.1.22), encoded by asnC.
- ATP + L-Cysteine + TRNA(Cys) -> AMP + L-Cysteinyl-tRNA(Cys) + Diphosphate in the cytosol. Cysteinyl-tRNA synthetase (EC 6.1.1.16, 6.1.1.15), encoded by cysS.
- ATP + L-Glutamine + TRNA(Gln) -> AMP + L-Glutaminyl-tRNA(Gln) + Diphosphate in the cytosol. Glutaminyl-tRNA synthetase (EC 6.1.1.18), encoded by UM146_14155.
- ATP + Glycine + TRNA(Gly) -> AMP + Glycyl-tRNA(Gly) + Diphosphate in the cytosol. Glycyl-tRNA synthetase (EC 6.1.1.14), encoded by glyS and glyQ.
- ATP + L-Histidine + TRNA(His) -> AMP + L-Histidyl-tRNA(His) + Diphosphate in the cytosol. Histidyl-tRNA synthetase (EC 6.1.1.21), encoded by hisS.
- ATP + L-Isoleucine + TRNA(Ile) -> AMP + L-Isoleucyl-tRNA(Ile) + Diphosphate in the cytosol. Isoleucyl-tRNA synthetase (EC 6.1.1.5), encoded by ileS.
- ATP + L-Leucine + TRNA(Leu) -> AMP + L-Leucyl-tRNA(Leu) + Diphosphate in the cytosol. Leucyl-tRNA synthetase (EC 6.1.1.4), encoded by leuS.
- ATP + L-Lysine + TRNA(Lys) -> AMP + L-Lysine-tRNA (Lys) + Diphosphate in the cytosol. Lysyl-tRNA synthetase (EC 6.1.1.6), encoded by lysS.
- ATP + L-Methionine + TRNA(Met) -> AMP + L-Methionyl-tRNA (Met) + Diphosphate in the cytosol. Methionyl-tRNA synthetase (EC 6.1.1.10), encoded by metG.
- 10-Formyltetrahydrofolate + L-Methionyl-tRNA (Met) -> N-Formylmethionyl-tRNA + H+ + 5,6,7,8-Tetrahydrofolate in the cytosol. Methionyl-tRNA formyltransferase (EC 2.1.2.9), encoded by fmt.
- ATP + L-Phenylalanine + TRNA(Phe) -> AMP + L-Phenylalanyl-tRNA(Phe) + Diphosphate in the cytosol. Phenylalanyl-tRNA synthetase (EC 6.1.1.20), encoded by pheT and pheS.
- ATP + L-Proline + TRNA(Pro) -> AMP + Diphosphate + L-Prolyl-tRNA(Pro) in the cytosol. Prolyl-tRNA synthetase (EC 6.1.1.15), encoded by UM146_23780.
- ATP + L-Serine + TRNA(Ser) -> AMP + Diphosphate + L-Seryl-tRNA(Ser) in the cytosol. Seryl-tRNA synthetase (EC 6.1.1.11), encoded by UM146_13070.
- ATP + L-Serine + TRNA(SeCys) -> AMP + Diphosphate + L-Seryl-tRNA(Sec) in the cytosol. Seryl-tRNA synthetase (selenocystein) (EC 6.1.1.11), encoded by UM146_13070.
- Selenophosphate + L-Seryl-tRNA(Sec) -> H+ + Phosphate + L-Selenocysteinyl-tRNA(Sec) in the cytosol. Selenocysteine synthase (EC 2.9.1.1), encoded by UM146_18120.
- ATP + L-Threonine + TRNA(Thr) -> AMP + Diphosphate + L-Threonyl-tRNA(Thr) in the cytosol. Threonyl-tRNA synthetase (EC 6.1.1.3), encoded by UM146_08555.
- ATP + TRNA(Trp) + L-Tryptophan -> AMP + Diphosphate + L-Tryptophanyl-tRNA(Trp) in the cytosol. Tryptophanyl-tRNA synthetase (EC 6.1.1.2), encoded by UM146_16975.
- ATP + TRNA(Tyr) + L-Tyrosine -> AMP + Diphosphate + L-Tyrosyl-tRNA(Tyr) in the cytosol. Tyrosyl-tRNA synthetase (EC 6.1.1.1), encoded by UM146_08965.
- ATP + TRNA(Val) + L-Valine -> AMP + Diphosphate + L-Valyl-tRNA(Val) in the cytosol. Valyl-tRNA synthetase (EC 6.1.1.9), encoded by valS.

Genes: alaS, argS, aspS, asnC, cysS, fmt, UM146_14155, glyS, glyQ, hisS, ileS, leuS, lysS, metG, pheT, pheS, UM146_23780, UM146_18120, UM146_13070, UM146_08555, UM146_16975, UM146_08965, valS